MNXR103566: RE1904

Reaction: 13-cis-retinal (MNXM1364168) + H(+) (MNXM1) + O2 (MNXM735438) + NADPH (MNXM738702) = 4-OH-13-cis-retinal (MNXM164316) + NADP(+) (MNXM5) + H2O (WATER)
Mass and charge balanced.
Compounds:
- 13-cis-retinal (MNXM1364168; chebi:45487), C20H28O, charge 0, SMILES CC1=C(/C=C/C(C)=C/C=C/C(C)=C\C=O)C(C)(C)CCC1
- H(+) (MNXM1; mnx:PROTON), H, charge 1, SMILES [H+]
- O2 (MNXM735438; chebi:15379), O2, charge 0, SMILES O=O
- NADPH (MNXM738702; chebi:57783), C21H26N7O17P3, charge -4, SMILES NC(=O)C1=CN([C@@H]2O[C@H](COP(=O)([O-])OP(=O)([O-])OC[C@H]3O[C@@H](N4C=NC5=C4N=CN=C5N)[C@H](OP(=O)([O-])[O-])[C@@H]3O)[C@@H](O)[C@H]2O)C=CC1
- 4-OH-13-cis-retinal (MNXM164316; biggM:CE5591), C20H28O2, charge 0, SMILES CC(C=CC1=C(C)C(O)CCC1(C)C)=C/C=C/C(C)=C\C=O
- NADP(+) (MNXM5; chebi:58349), C21H25N7O17P3, charge -3, SMILES NC(=O)C1=CC=C[N+]([C@@H]2O[C@H](COP(=O)([O-])OP(=O)([O-])OC[C@H]3O[C@@H](N4C=NC5=C4N=CN=C5N)[C@H](OP(=O)([O-])[O-])[C@@H]3O)[C@@H](O)[C@H]2O)=C1
- H2O (WATER; mnx:WATER), H2O, charge 0, SMILES [H]O[H]

The same reaction in each source database:
- BiGG RE1904C (RE1904): H2O H2O + Nicotinamide adenine dinucleotide phosphate + 4-OH-13-cis-retinal = H+ + Nicotinamide adenine dinucleotide phosphate - reduced + O2 O2 + Cis-13-retinal
- BiGG RE1904R (RE1904): H2O H2O + Nicotinamide adenine dinucleotide phosphate + 4-OH-13-cis-retinal = H+ + Nicotinamide adenine dinucleotide phosphate - reduced + O2 O2 + Cis-13-retinal
- VMH RE1904C: O2 + h + Nicotinamide adenine dinucleotide phosphate - reduced + 13-cis-retinal => Water + Nicotinamide adenine dinucleotide phosphate + 4-OH-13-cis-retinal
- VMH RE1904R: O2 + h + Nicotinamide adenine dinucleotide phosphate - reduced + 13-cis-retinal => Water + Nicotinamide adenine dinucleotide phosphate + 4-OH-13-cis-retinal
